Linoleate (cpd01122) in ModelSEED biochemistry

formula C18H31O2, charge -1, mass 279.0; SMILES CCCCC/C=C\C/C=C\CCCCCCCC(=O)[O-]; InChIKey OYHQOLUKZRVURQ-HZJYTTRNSA-M

Synonyms: (9Z,12Z)-9,12-octadecadienoic acid, ion(1-); (9Z,12Z)-Octadecadienoic acid; (9Z,12Z)-octadeca-9,12-dienoate; (9Z,12Z)-octadeca-9,12-dienoic acid; (9Z,12Z)-octadecadienoate; (Z,Z)-9,12-octadecadienoic acid, ion(1-); 9,12-linoleic acid; 9,12-octadecadienoic acid (ambiguous)

KEGG C01595; MetaCyc LINOLEIC_ACID; ChEBI 30245

Formed in:
- H2O + Lecithin <=> Linoleate + 2-Lysolecithin (rxn07180, EC 3.1.1.4)
- H2O + Linoleoyl-CoA => CoA + H+ + Linoleate (rxn11712, EC 3.1.2.-, 3.1.2.2)
- O2 + Oleate + Donor-H2 <=> 2 H2O + Linoleate + Acceptor (rxn23171, EC 1.14.19.-)
- Linoleate [inside] <=> Linoleate [outside] (rxn33504)
- H2O + NADP + 9-octadecenal <=> NADPH + 4 H+ + Linoleate (rxn36468, EC 1.2.1.5)
- H2O + NAD + 9-octadecenal <=> NADH + 4 H+ + Linoleate (rxn36469, EC 1.2.1.5)
- H2O + 1-(9Z,12Z-octadecadienoyl)-sn-glycero-3-phosphocholine => H+ + Glycerophosphocholine + Linoleate (rxn36755, EC 3.1.1.5)
- H2O + echinocandin B <=> H+ + Linoleate + echinocandin B nucleus (rxn40799, EC 3.5.1.-)
- PPi + linoleyl-AMP => ATP + H+ + Linoleate (rxn43805, EC 6.1.-.-)
- H2O + linoleoyl ethanolamide <=> Aminoethanol + Linoleate (rxn50407)
- H2O + 1,2,3-tri-(9Z,12Z)-octadecadienoylglycerol => H+ + Linoleate + 1,3-di-(9Z,12Z)-octadecadienoylglycerol (rxn50804)
- H2O + 1,2,3-tri-(9Z,12Z)-octadecadienoylglycerol => H+ + Linoleate + 2,3-di-(9Z,12Z)-octadecadienoyl-sn-glycerol (rxn50805)
- H2O + 1-(9Z,12Z-octadecadienoyl)-sn-glycerol => H+ + Glycerol + Linoleate (rxn51210)
- H2O + 1-acyl-2-(9Z,12Z)-octadecadienoyl-sn-glycero-3-phosphoethanolamine <=> H+ + Linoleate + a 1-acyl-sn-glycero-3-phosphoethanolamine (rxn51219)
- H2O + 1-Acyl-2-linoleoyl-sn-glycero-3-phosphocholine <=> H+ + Linoleate + a 1-acyl-sn-glycero-3-phosphocholine (rxn51220)
- H2O + 1-16:0-2-18:2-phosphatidylcholine => H+ + Linoleate + 1-Palmitoylglycerophosphocholine (rxn51253)
- H2O + 1-16:0-2-18:2-phosphatidylethanolamine => H+ + Linoleate + 1-16:0-lysoPE (rxn51254)
- H2O + 1-octadecanoyl-2-(9Z,12Z)-octadecadienoyl-sn-glycerol => H+ + Linoleate + 1-monostearin (rxn51280)
- H2O + 1-18:0-2-18:2-phosphatidylcholine => H+ + Linoleate + 1-18:0-lysoPC (rxn51313)
- H2O + 1-18:0-2-18:2-phosphatidylserine => H+ + Linoleate + 1-octadecanoyl-sn-glycero-3-phosphoserine (rxn51932)
- H2O + 2-(9Z,12Z-octadecadienoyl)-glycerol => H+ + Glycerol + Linoleate (rxn51973)
- H2O + 1-(9Z,12Z-octadecadienoyl)-glycerol => H+ + Glycerol + Linoleate (rxn52620)
- H2O + 1',3'-bis-[1,2-di-(9Z,12Z-octadecadienoyl)-sn-glycero-3-phospho]-glycerol => H+ + Linoleate + 1'-[1,2-di-(9Z,12Z-octadecadienoyl)-sn-glycero-3-phospho]-3'-[1-(9Z,12Z-octadecadienoyl)-sn-glycero-3-phospho]-glycerol (rxn53363)
- H2O + 1-tetradecanoyl-2-(9Z,12Z-octadecadienoyl)-sn-glycero-3-phosphocholine => H+ + Linoleate + 1-14:0-2-lysophosphatidylcholine (rxn53692)
- H2O + N,1-dihexadecanoyl-2-(9Z,12Z-octadecadienoyl)-sn-glycero-3-phosphoethanolamine => H+ + Linoleate + N,1-dihexadecanoyl-sn-glycero-3-phosphoethanolamine (rxn54093)
- H2O + 1,2-(9Z,12Z-octadecadienoyl)-sn-glycero-3-phosphocholine => H+ + Linoleate + 1-Linoleoylglycerophosphocholine (rxn54094)
- H2O + 1,2-(9Z,12Z-octadecadienoyl)-sn-glycero-3-phosphocholine => H+ + Linoleate + 2-(9Z,12Z-octadecadienoyl)-sn-glycero-3-phosphocholine (rxn54134)
- H2O + 1,2,3-tri-(9Z,12Z)-octadecadienoylglycerol <=> H+ + Linoleate + di-(9Z,12Z)-octadecadienoylglycerol (rxn54592)
- H2O + (9Z,12Z)-octadecadienamide <=> NH3 + Linoleate (rxn55380)
- H2O + Linoleoyl-groups <=> 2 H+ + Linoleate + RH (rxn58999)
Consumed in:
- O2 + Linoleate => 13(S)-HPODE (rxn02590, EC 1.13.11.12, 1.13.11.33)
- Linoleate <=> (9Z,11E)-Octadecadienoic acid (rxn02591, EC 5.2.1.5)
- O2 + Linoleate => (9Z,12Z)-(11S)-11-Hydroperoxyoctadeca-9,12-dienoate (rxn03984, EC 1.13.11.45)
- NADPH + O2 + H+ + Linoleate => H2O + NADP + 9(10)-EpOME (rxn04861, EC 1.14.14.1)
- NADPH + O2 + H+ + Linoleate <=> H2O + NADP + 12(13)-EpOME (rxn04862, EC 1.14.13.-, 1.14.14.1)
- O2 + Linoleate => 9(S)-HPOD (rxn04863, EC 1.13.11.58)
- O2 + Linoleate => 8(R)-HPODE (rxn04867, EC 1.13.11.44, 1.13.11.60)
- O2 + Linoleate + AH2 <=> H2O + Crepenynate + A (rxn06955, EC 1.14.99.33)
- O2 + Linoleate + AH2 <=> 2 H2O + Gamolenic acid + A (rxn07179, EC 1.14.19.3)
- O2 + Linoleate => (8E,10R,12Z)-10-Hydroperoxy-8,12-octadecadienoate (rxn16652, EC 1.13.11.62)
- O2 + H+ + Linoleate + NADH-P-OR-NOP <=> 2 H2O + Crepenynate + NAD-P-OR-NOP (rxn17135, EC 1.14.99.33)
- Linoleate + cumene hydroperoxide => Vernolic acid + 1-hydroxycumene (rxn22040, EC 1.11.-.-)
- O2 + Linoleate + Donor-H2 <=> 2 H2O + Gamolenic acid + Acceptor (rxn22047, EC 1.14.19.-)
- H2O2 + 2 Linoleate => 2 H+ + 9,10-epoxy-12-cis-octadecenoate + 12,13-epoxy-9-cis-octadecenoate (rxn23087, EC 1.11.2.-)
- O2 + Linoleate => (9R,10E,12Z)-9-hydroperoxy-10,12-octadecadienoate (rxn23160, EC 1.13.11.-)
- O2 + Linoleate + Donor-H2 <=> 2 H2O + Linolenate + Acceptor (rxn23165)
- H2O2 + H+ + Linoleate => 2 H2O + CO2 + 1,8,11-heptadecatriene (rxn23501)
- Linoleate <=> 2 H+ + calendate (rxn24906)
- Linoleate <=> 2 H+ + Punicic acid (rxn24907)
- Linoleate <=> 2 H+ + alpha-Eleostearic acid (rxn24908)
- ATP + CoA + Linoleate <=> PPi + AMP + Linoleoyl-CoA (rxn25762, EC 6.2.1.3)
- O2 + H+ + Linoleate + NADH-P-OR-NOP <=> H2O + Vernolic acid + NAD-P-OR-NOP (rxn25774, EC 1.14.13.-)
- Glycerol + Linoleate <=> 3 H2O + Glyceroltrilinolate (rxn31588)
- NADPH + O2 + H+ + Linoleate => 2 H2O + NADP + Crepenynate (rxn35631, EC 1.14.99.33)
- NADH + O2 + H+ + Linoleate => 2 H2O + NAD + Crepenynate (rxn35632, EC 1.14.99.33)
- NADH + O2 + H+ + Linoleate => H2O + NAD + Vernolic acid (rxn37426, EC 1.14.13.-)
- NADPH + O2 + H+ + Linoleate => H2O + NADP + Vernolic acid (rxn37427, EC 1.14.13.-)
- NADPH + O2 + H+ + Linoleate => H2O + NADP + (+)-vernolate (rxn37801, EC 1.14.13.-)
- NADH + O2 + H+ + Linoleate => H2O + NAD + (+)-vernolate (rxn37802, EC 1.14.13.-)
- ATP + CoA + 4 H+ + Linoleate <=> PPi + AMP + strcoa (rxn38975, EC 6.2.1.3)
- O2 + Linoleate => (8E,10S,12Z)-10-Hydroperoxyoctadeca-8,12-dienoate (rxn40335, EC 1.13.11.77)
- Linoleate + 9(S)-HPOT <=> 9(S)-HOT + 9,10-epoxy-12-cis-octadecenoate (rxn41566, EC 1.11.2.3)
- O2 + Linoleate => linoleic acid hydroperoxide (rxn42582, EC 1.13.11.45)
- Linoleate + 9(S)-HPOT => Vernolic acid + 9(S)-HOT (rxn43028)
- O2 + 2 H+ + Linoleate + Donor-H2 <=> 2 H2O + Crepenynate + Sulfur-Acceptors (rxn49549)
- Palmitoylglycerone phosphate + Linoleate <=> Palmitate + 1-(9Z,12Z)-octadecadienoylglycerone 3-phosphate (rxn51242)
- O2 + Linoleate => 13-hydroperoxy-(9Z,11E)-octadecadienoate (rxn52702)
- O2 + 2 H+ + Linoleate + Donor-H2 <=> H2O + Sulfur-Acceptors + 13-hydroxy-(9Z,11E)-octadecadienoate (rxn53029)
- O2 + 2 H+ + Linoleate + Donor-H2 <=> H2O + 9-OH-18:2-10t,12c + Sulfur-Acceptors (rxn53030)
- O2 + Linoleate => (13R)-hydroperoxy-(9Z,11E)-octadecadienoate (rxn53106)
- O2 + Linoleate => (11R)-hydroperoxy-(9Z,12Z)-octadecadienoate (rxn53188)
- ATP [inside] + CoA [inside] + H+ [outside] + Linoleate [outside] <=> PPi [inside] + AMP [inside] + H+ [inside] + Linoleoyl-CoA [inside] (rxn53215)
- O2 + Linoleate + reduced [NADPH--hemoprotein reductase] <=> H2O + H+ + 11-hydroxy-(9Z,12Z)-octadecadienoate + oxidized [NADPH--hemoprotein reductase] (rxn53292)
- O2 + Linoleate + reduced [NADPH--hemoprotein reductase] <=> H2O + H+ + (13R)-hydroxy-(9Z,11E)-octadecadienoate + oxidized [NADPH--hemoprotein reductase] (rxn53322)
- O2 + Linoleate + reduced [NADPH--hemoprotein reductase] <=> H2O + H+ + 9(R)-hydroxy-(10E,12Z)-octadecadienoate + oxidized [NADPH--hemoprotein reductase] (rxn53323)
- O2 + Linoleate + reduced [NADPH--hemoprotein reductase] <=> H2O + H+ + 18-hydroxylinoleic acid + oxidized [NADPH--hemoprotein reductase] (rxn54895)
- O2 + Linoleate + reduced [NADPH--hemoprotein reductase] <=> H2O + H+ + 17-hydroxy-(9Z,12Z)-octadecadienoate + oxidized [NADPH--hemoprotein reductase] (rxn54963)
- O2 + Linoleate => 9-hydroperoxy-(10E,12Z)-octadecadienoate (rxn55439)
- O2 + Linoleate => (2R,9Z,12Z)-2-hydroperoxyoctadecadienoate (rxn55548)
- O2 + Linoleate + Reduced flavin <=> H2O + H+ + Flavin + 9,10-epoxy-12-cis-octadecenoate (rxn57852)
- H2O + Linoleate <=> (12Z)-10-hydroxyoctadec-12-enoate (rxn58373)
- Linoleate => trans-EKODE-(E)-Ib (rxn59453)
- O2 + Linoleate + Reduced flavin <=> H2O + H+ + Vernolic acid + Flavin (rxn59517)